Pathway figure: PI3K/AKT pathway in muscle tissue when normal state and insulin resistance
Paper: The PI3K/AKT pathway in obesity and type 2 diabetes. Xingjun Huang, et al. Int J Biol Sci. 2018;14(11):1483-1496. PMC6158718, F2
Possible Homo sapiens genes, matched automatically to the figure's text: TG, EEF2K, EIF4E, EIF4B
Possible Mus musculus genes, matched automatically to the figure's text: Tg, gs, Gs, Eef2k, Eif4e, Eif4b

Caption: PI3K/AKT pathway in muscle tissue when normal state and insulin resistance. In normal sate, insulin mediates PI3K/AKT pathway and then regulates glucose transport through activating AS160, glycogen synthesis through inhibiting GSK3 and protein synthesis through activating S6K1 or inhibiting 4E-BP1. When the excess FFAs enters into skeletal muscle, FFAs forms LCACoAs, and then partitioned to the TAG or toward the mitochondria for oxidation fatty acid, which inhibits PI3K/AKT signalling and leads to skeletal muscle insulin resistance. Red and black line indicates inhibition and activation respectively. See text for detailed descriptions.
